flosulide
Homo sapiens, Comparative Toxicogenomics Database, MeSH C059178

Flosulide results in decreased activity of protein:
- PTGS1 (PMID 9146894)
